Phenylalanine metabolism in Zymomonas mobilis
Subsystem of Zymomonas mobilis ZM4 (BioModels BIOMD0000001088), a genome-scale metabolic model of Zymomonas mobilis. It holds 1 reaction and 1 gene.
The model assigns no subsystems; reactions are grouped by the KEGG pathway of their KEGG reaction, so a group may be only a fragment of its pathway.

- 2-Oxoglutarate; Oxoglutaric acid; 2-Ketoglutaric acid; alpha-Ketoglutaric acid + L-Phenylalanine; (S)-alpha-Amino-beta-phenylpropionic acid <=> L-Glutamate; L-Glutamic acid; L-Glutaminic acid; Glutamate + Phenylpyruvate; Phenylpyruvic acid; alpha-Ketohydrocinnamic acid; keto-Phenylpyruvate; 3-Phenyl-2-oxopropanoate; 2-Oxo-3-phenylpropanoate in the cytoplasm. aromatic-amino-acid transaminase (EC 2.6.1.57), encoded by Q5NNZ9.